L-isoleucine biosynthesis in Porphyra umbilicalis (Purple laver) (Red alga)

Class: Amino-acid biosynthesis

Sub-pathway: L-isoleucine from 2-oxobutanoate
Step 1 of 4: Acetolactate synthase large subunit, gene ilvB, UniProt P69684, EC 2.2.1.6
  2 pyruvate + H(+) = (2S)-2-acetolactate + CO2 [RHEA:25249]
  Cofactors: Mg(2+), thiamine diphosphate
  Location: Plastid, chloroplast
